UPP1: pathway-derived functional interactions
Reactome functional interaction network. Organism: Homo sapiens.

- UPP1 is acted on by [expression control] FLI1.